ModelSEED biochemistry: compounds

Isobutylparaben (cpd31044): formula C11H14O3, charge 0, mass 194.0943; SMILES CC(C)COC(=O)c1ccc(O)cc1; InChIKey XPJVKCRENWUEJH-UHFFFAOYSA-N; synonyms Isobutyl parahydroxybenzoate; KEGG C20342
Isopropylparaben (cpd31045): formula C10H12O3, charge 0, mass 180.0786; SMILES CC(C)OC(=O)c1ccc(O)cc1; InChIKey CMHMMKSPYOOVGI-UHFFFAOYSA-N; synonyms Isopropyl 4-hydroxybenzoate; KEGG C20343
New coccine (cpd31046): formula C20H11N2Na3O10S3, charge 0, mass 603.9269; SMILES O=S(=O)([O-])c1cc(S(=O)(=O)[O-])c2c(/N=N/c3ccc(S(=O)(=O)[O-])c4ccccc34)c(O)ccc2c1.[Na+].[Na+].[Na+]; InChIKey SWGJCIMEBVHMTA-ZRUFZDNISA-K; synonyms C.I. Acid red 18; Food red No.102; KEGG C20344
C.I. Acid red 33 (cpd31047): formula C16H11N3Na2O7S2, charge 0, mass 466.9834; SMILES Nc1cc(S(=O)(=O)[O-])cc2cc(S(=O)(=O)[O-])c(/N=N/c3ccccc3)c(O)c12.[Na+].[Na+]; InChIKey LQJVOKWHGUAUHK-BUFQOAPZSA-L; synonyms Azofuchsin; KEGG C20346
Rose bengal (cpd31048): formula C20H2Cl4I4Na2O5, charge 0, mass 1015.463; SMILES O=C([O-])c1c(Cl)c(Cl)c(Cl)c(Cl)c1-c1c2cc(I)c(=O)c(I)c-2oc2c(I)c([O-])c(I)cc12.[Na+].[Na+]; InChIKey UWBXIFCTIZXXLS-UHFFFAOYSA-L; synonyms Tetrachlorotetraiodofluorescein disodium salt; KEGG C20347
Lissamine rhodamine B (cpd31049): formula C27H29N2NaO7S2, charge 0, mass 580.1314; SMILES CCN(CC)c1ccc2c(-c3ccc(S(=O)(=O)[O-])cc3S(=O)(=O)[O-])c3ccc(N(CC)CC)cc3[o+]c2c1.[Na+]; InChIKey SXQCTESRRZBPHJ-UHFFFAOYSA-M; KEGG C20348
Quinoline yellow WS (cpd31050): formula C18H9NNa2O8S2, charge 0, mass 476.9565; SMILES O=C1c2ccccc2C(=O)[C-]1c1ccc2cc(S(=O)(=O)[O-])cc(S(=O)(=O)[O-])c2[nH+]1.[Na+].[Na+]; InChIKey USTGTCBGFHFTIW-UHFFFAOYSA-M; synonyms C.I. Acid yellow 3; KEGG C20349
Glyceryl tri(2-ethylhexanoate) (cpd31051): formula C27H50O6, charge 0, mass 470.3607; SMILES CCCCC(CC)C(=O)OCC(COC(=O)C(CC)CCCC)OC(=O)C(CC)CCCC; InChIKey DGSZGZSCHSQXFV-UHFFFAOYSA-N; KEGG C20355
Isooctadecanoic acid (cpd31052): formula C18H35O2, charge -1, mass 284.2715; SMILES CC(C)CCCCCCCCCCCCCCC(=O)[O-]; InChIKey XDOFQFKRPWOURC-UHFFFAOYSA-M; synonyms Isostearic acid; KEGG C20356
Caloxetate trisodium (cpd31053): formula C23H30CaN3Na3O11, charge 2, mass 631.1043; SMILES CCOc1ccc(CC(CN(CC[NH+](CC(=O)[O-])CC(=O)[O-])CC(=O)[O-])[NH+](CC(=O)[O-])CC(=O)[O-])cc1.[Ca+2].[Na+].[Na+].[Na+]; InChIKey NAHFLJIBOXGAOE-UHFFFAOYSA-K; KEGG C20358
Sodium methallylsulfonate (cpd31055): formula C4H7NaO3S, charge 0, mass 158.0014; SMILES C=C(C)CS(=O)(=O)[O-].[Na+]; InChIKey SZHIIIPPJJXYRY-UHFFFAOYSA-M; synonyms Sodium methallyl sulfonate; KEGG C20360
Ethyl maltol (cpd31056): formula C7H8O3, charge 0, mass 140.0473; SMILES CCc1occc(=O)c1O; InChIKey YIKYNHJUKRTCJL-UHFFFAOYSA-N; KEGG C20362
Ethylene carbonate (cpd31057): formula C3H4O3, charge 0, mass 88.016; SMILES O=C1OCCO1; InChIKey KMTRUDSVKNLOMY-UHFFFAOYSA-N; synonyms 1,3-Dioxolan-2-one; KEGG C20363
Erythorbic acid (cpd31058): formula C6H7O6, charge -1, mass 176.0321; SMILES O=C1O[C@H]([C@H](O)CO)C([O-])=C1O; InChIKey CIWBSHSKHKDKBQ-DUZGATOHSA-M; synonyms Isoascorbic acid; KEGG C20364
Decyl oleate (cpd31059): formula C28H54O2, charge 0, mass 422.4124; SMILES CCCCCCCC/C=C\CCCCCCCC(=O)OCCCCCCCCCC; InChIKey SASYSVUEVMOWPL-NXVVXOECSA-N; synonyms 1-O-decyl-(9Z)-octadecenoate; 9-Octadecenoic acid, decyl ester; Decyl 9-octadecenoate; Oleic acid, decyl ester; decanol oleate ester; decyl (9Z)-octadec-9-enoate; KEGG C20365; ChEBI 75620; reaction: Oleoyl-CoA + n-Decanol <=> CoA + Decyl oleate (rxn50779)
Ecgonone methyl ester (cpd31061): formula C10H16NO3, charge 1, mass 197.1052; SMILES COC(=O)[C@H]1C(=O)CC2CCC1[NH+]2C; InChIKey WXEMSGQRTGSYOG-QXUHLLMWSA-O; KEGG C20371; reaction: NADP + Methyl ecgonine <=> NADPH + H+ + Ecgonone methyl ester (rxn40013)
Imidazol-2-one (cpd31071): formula C3H4N2O, charge 0, mass 84.0324; SMILES O=c1[nH]cc[nH]1; InChIKey AICIYIDUYNFPRY-UHFFFAOYSA-N; synonyms 1,3-Dihydroimidazol-2-one; 1,3-dihydro-2H-imidazol-2-one; 2H-imidazol-2-one; 4-Imidazolin-2-one; 4-imidazolin-2-one; imidazolone; KEGG C20382; MetaCyc CPD-14546; ChEBI 51022; reaction: H2O + Azomycin <=> Nitrite + Imidazol-2-one (rxn40027)
Bisnorbiotin (cpd31073): formula C8H11N2O3S, charge -1, mass 216.0569; SMILES O=C([O-])CC[C@@H]1SC[C@@H]2NC(=O)N[C@@H]21; InChIKey QDFGCLSCEPNVQP-VPLCAKHXSA-M; KEGG C20384
Tetranorbiotin (cpd31074): formula C6H7N2O3S, charge -1, mass 188.0256; SMILES O=C1N[C@H]2[C@H](CS[C@H]2C(=O)[O-])N1; InChIKey ZYTPHRLFUPVWJX-YVZJFKFKSA-M; KEGG C20385
Biotin sulfone (cpd31075): formula C10H15N2O5S, charge -1, mass 276.078; SMILES O=C([O-])CCCC[C@H]1[C@H]2NC(=O)N[C@H]2CS1(=O)=O; InChIKey QPFQYMONYBAUCY-ZKWXMUAHSA-M; KEGG C20387
12(S)-HHT (cpd31076): formula C17H27O3, charge -1, mass 280.2038; SMILES CCCCC[C@H](O)/C=C/C=C/C/C=C\CCCC(=O)[O-]; InChIKey KUKJHGXXZWHSBG-WBGSEQOASA-M; synonyms (12S)-hydroxy-(5Z,8E,10E)-heptadecatrienoate; (12S,5Z,8E,10E)-12-Hydroxy-5,8,10-heptadecatrienoic acid; (5Z,8E,10E,12S)-12-hydroxyheptadeca-5,8,10-trienoate; 12S-HHTrE; KEGG C20388; MetaCyc CPD-24633; ChEBI 90694; reaction: Prostaglandin H2 <=> H+ + Malonaldehyde + 12(S)-HHT (rxn52664)
Lauryltrimethylaminium bromide (cpd31077): formula C15H34BrN, charge 0, mass 307.1875; SMILES CCCCCCCCCCCC[N+](C)(C)C.[Br-]; InChIKey XJWSAJYUBXQQDR-UHFFFAOYSA-M; synonyms Dodecyltrimethylammonium bromide; LTAB; KEGG C20389
Pentalenate (cpd31087): formula C15H21O3, charge -1, mass 250.1569; SMILES C[C@@H]1CC[C@H]2C(C(=O)[O-])=C[C@@H]3[C@@H](O)C(C)(C)CC132; InChIKey WBLTVUMJMJIOGQ-WPGHWDGSSA-M; KEGG C20405; reaction: O2 + 2 H+ + Reducedferredoxin + 1-Deoxypentalenate <=> H2O + Oxidizedferredoxin + Pentalenate (rxn40047)
Pentalenolactone (cpd31088): formula C15H15O5, charge -1, mass 276.0998; SMILES CC1=C[C@@]23[C@H](C=C(C(=O)[O-])[C@@H]2COC(=O)[C@]32CO2)[C@@H]1C; InChIKey NUPNVWUYFVEAIT-UJJBCWTCSA-M; synonyms Arenaemycin E; KEGG C20407; reaction: O2 + 2 H+ + 2 Reducedferredoxin + Pentalenolactone F <=> 2 H2O + 2 Oxidizedferredoxin + Pentalenolactone (rxn40051)
4-Hydroxycoumarin (cpd31094): formula C9H5O3, charge -1, mass 162.0317; SMILES O=c1cc([O-])c2ccccc2o1; InChIKey VXIXUWQIVKSKSA-UHFFFAOYSA-M; KEGG C20414; reaction: Malonyl-CoA + 2-hydroxybenzoyl-CoA => 2 CoA + CO2 + 4-Hydroxycoumarin (rxn40060)
alpha-L-Rhamnopyranosyl-(1->3)-N-acetyl-alpha-D-glucosaminyl-diphospho-trans,octacis-decaprenol (cpd31095): formula C64H105NO16P2, charge -2, mass 1207.7065; SMILES CC(=O)N[C@H]1[C@@H](OP(=O)([O-])OP(=O)([O-])OC/C=C(/C)CC/C=C(/C)CC/C=C(/C)CC/C=C(/C)CC/C=C(/C)CC/C=C(/C)CC/C=C(/C)CC/C=C(/C)CC/C=C(\C)CCC=C(C)C)O[C@H](CO)[C@@H](O)[C@@H]1O[C@@H]1O[C@@H](C)[C@H](O)[C@@H](O)[C@H]1O; InChIKey LTCQFZLIKIMFIG-DRJIPIRHSA-L; KEGG C20416; reaction: dTDP-rhamnose + N-Acetyl-alpha-D-glucosaminyl-diphospho-trans,octacis-decaprenol <=> H+ + dTDP + alpha-L-Rhamnopyranosyl-(1->3)-N-acetyl-alpha-D-glucosaminyl-diphospho-trans,octacis-decaprenol (rxn40062)
tritrans,heptacis-Undecaprenyl phosphate (cpd31096): formula C55H89O4P, charge -2, mass 846.6655; SMILES CC(C)=CCC/C(C)=C/CC/C(C)=C/CC/C(C)=C/CC/C(C)=C\CC/C(C)=C\CC/C(C)=C\CC/C(C)=C\CC/C(C)=C\CC/C(C)=C\CC/C(C)=C\COP(=O)([O-])[O-]; InChIKey UFPHFKCTOZIAFY-RTRZQXHFSA-L; synonyms (2Z,6Z,10Z,14Z,18Z,22Z,26Z,30E,34E,38E)-3,7,11,15,19,23,27,31,35,39,43-undecamethyltetratetraconta-2,6,10,14,18,22,26,30,34,38,42-undecaen-1-yl phosphate; tri-trans,hepta-cis-undecaprenyl phosphate; tritrans,heptacis-undecaprenol phosphate(2-); tritrans,polycis-undecaprenol phosphate(2-); tritrans,polycis-undecaprenyl phosphate(2-); KEGG C20420; MetaCyc CPD-17820; ChEBI 70763; reaction: UDP-2,4-diacetamido-2,4,6-trideoxy-alpha-D-glucopyranose + tritrans,heptacis-Undecaprenyl phosphate <=> UMP + N,N'-diacetylbacillosaminyl-alpha1-diphospho-di-trans,octa-cis-undecaprenol (rxn40064)
beta-Cyclocitral (cpd31097): formula C10H16O, charge 0, mass 152.1201; SMILES CC1=C(C=O)C(C)(C)CCC1; InChIKey MOQGCGNUWBPGTQ-UHFFFAOYSA-N; synonyms 2,6,6-Trimethyl-1-cyclohexene-1-carbaldehyde; KEGG C20425; MetaCyc CPD-21186
Mycorradicin (cpd31098): formula C14H14O4, charge -2, mass 248.1049; SMILES CC(/C=C/C(=O)[O-])=C\C=C\C=C(C)\C=C\C(=O)[O-]; InChIKey UXBCAWHJMZPSBQ-HBPHNZTASA-L; synonyms 4,9-Dimethyl-2,4,6,8,10-dodecapentaenedioate; 4,9-Dimethyl-2,4,6,8,10-dodecapentaenedioic acid; KEGG C20426; MetaCyc CPD-21245
(+)-3'-Hydroxylarreatricin (cpd31100): formula C18H20O4, charge 0, mass 300.1362; SMILES C[C@@H]1[C@H](C)[C@H](c2ccc(O)c(O)c2)O[C@H]1c1ccc(O)cc1; InChIKey HKSHEXWQPGOEAT-OODIPLFNSA-N; synonyms (+)-3-hydroxylarreatricin; KEGG C20431; MetaCyc CPD-14402; reaction: O2 + AH2 + (+)-Larreatricin <=> H2O + A + (+)-3'-Hydroxylarreatricin (rxn40070)
Fumigaclavine B (cpd31106): formula C16H21N2O, charge 1, mass 256.1576; SMILES C[C@@H]1C[NH+](C)[C@@H]2Cc3c[nH]c4cccc(c34)[C@H]2[C@H]1O; InChIKey JUXRVSRUBIFVKE-BBDZHYCFSA-O; synonyms 6,8-alpha-Dimethylergolin-9-beta-ol; KEGG C20437; reaction: Acetyl-CoA + Fumigaclavine B <=> CoA + Fumigaclavine A (rxn40077)
Fumigaclavine C (cpd31107): formula C23H31N2O2, charge 1, mass 366.2307; SMILES C=CC(C)(C)c1[nH]c2cccc3c2c1C[C@@H]1[C@@H]3[C@@H](OC(C)=O)[C@H](C)C[NH+]1C; InChIKey OSICWVVWEXKSBD-NDKINLCJSA-O; KEGG C20438; reaction: DMAPP + Fumigaclavine A <=> PPi + Fumigaclavine C (rxn40078)
NBMPR (cpd31108): formula C17H17N5O6S, charge 0, mass 419.09; SMILES O=[N+]([O-])c1ccc(CSc2ncnc3c2ncn3[C@@H]2O[C@H](CO)[C@@H](O)[C@H]2O)cc1; InChIKey DYCJFJRCWPVDHY-LSCFUAHRSA-N; synonyms 4-Nitrobenzylthioinosine; KEGG C20439
Dermatan 2,4-sulfate (cpd31109): formula C14H18NO16R3S2, charge -2; KEGG C20442
tRNA 7-aminomethyl-7-carbaguanine (cpd31110): formula C22H31N5O20P3R2, charge -3, mass 0.0; synonyms tRNA preQ1; KEGG C20446; reaction: tRNA guanine + 7-Aminomethyl-7-carbaguanine <=> Guanine + tRNA 7-aminomethyl-7-carbaguanine (rxn40082)
tRNA hypoxanthine (cpd31111): formula C20H25N4O20P3R2, charge -4, mass 0.0; KEGG C20451; reaction: H2O + H+ + tRNA adenine <=> NH3 + tRNA hypoxanthine (rxn40086)
tRNA(Ala) hypoxanthine (cpd31113): formula C20H25N4O20P3R2, charge -4, mass 0.0; synonyms Hypoxanthine in tRNA(Ala); KEGG C20458; reaction: H2O + H+ + tRNA adenine <=> NH3 + tRNA(Ala) hypoxanthine (rxn40090)
Cyanidin 3-O-[6-O-(6-O-4-hydroxycinnamoyl-beta-D-glucosyl)-2-O-beta-D-xylosyl-beta-D-galactoside] (cpd31114): formula C41H44O22, charge 0, mass 889.2402; SMILES O=C(C=Cc1ccc(O)cc1)OC[C@H]1O[C@@H](OC[C@H]2O[C@@H](Oc3cc4c(=O)cc(O)cc-4oc3-c3ccc(O)c(O)c3)[C@H](O[C@@H]3OC[C@@H](O)[C@H](O)[C@H]3O)[C@@H](O)[C@H]2O)[C@H](O)[C@@H](O)[C@@H]1O; InChIKey HCKMZFYNAMMKCR-AHMSEWCKSA-N; KEGG C20460; reaction: Cyanidin 3-O-(6''-glucosyl-2''-xylosylgalactoside) + p-Coumaroyl-D-glucose <=> beta-D-Glucose + Cyanidin 3-O-[6-O-(6-O-4-hydroxycinnamoyl-beta-D-glucosyl)-2-O-beta-D-xylosyl-beta-D-galactoside] (rxn40094)
Anthocyanidin 3-O-[6-O-(4-hydroxycinnamoyl)-beta-D-glucoside] (cpd31115): formula C30H24O12R2, charge 0, mass 0.0; SMILES *c1cc(-c2[o+]c3cc(O)cc([O-])c3cc2O[C@@H]2O[C@H](COC(=O)/C=C/c3ccc(O)cc3)[C@@H](O)[C@H](O)[C@H]2O)cc(*)c1O; KEGG C20461; reaction: 4-Coumaroyl-CoA + Anthocyanidin 3-O-beta-D-glucoside <=> CoA + Anthocyanidin 3-O-[6-O-(4-hydroxycinnamoyl)-beta-D-glucoside] (rxn40095)
Purine deoxyribonucleoside (cpd31116): formula C10H12N4O3, charge 0, mass 236.0909; SMILES OC[C@H]1O[C@@H](n2cnc3cncnc32)C[C@@H]1O; InChIKey WJBNIBFTNGZFBW-DJLDLDEBSA-N; KEGG C20463; reaction: Phosphate + Purine deoxyribonucleoside <=> Purine + deoxyribose-1-phosphate (rxn40100)
Cyanidin 3-O-(beta-D-xylosyl-(1->2)-beta-D-galactoside) (cpd31118): formula C26H28O15, charge 0, mass 581.1506; SMILES [O-]c1cc(O)cc2[o+]c(-c3ccc(O)c(O)c3)c(O[C@@H]3O[C@H](CO)[C@H](O)[C@H](O)[C@H]3O[C@@H]3OC[C@@H](O)[C@H](O)[C@H]3O)cc12; InChIKey ZPPQIOUITZSYAO-MNOAYJSQSA-N; KEGG C20468; reaction: UDP-xylose + Cyanidin 3-O-galactoside <=> UDP + H+ + Cyanidin 3-O-(beta-D-xylosyl-(1->2)-beta-D-galactoside) (rxn40106)